MNXR200155: reaction in the MetaNetX namespace

Reaction: L-canavanine [side 1] + H(+) [side 1] + ADP [side 1] + phosphate [side 1] = L-canavanine [side 2] + ATP [side 1] + H2O [side 1]
Mass and charge balanced. Transport between compartments.
Compounds:
- L-canavanine (MNXM12052; chebi:78902), C5H13N4O3, charge 1, SMILES NC(=[NH2+])NOCC[C@H]([NH3+])C(=O)[O-]
- H(+) (MNXM1; mnx:PROTON), H, charge 1, SMILES [H+]
- ADP (MNXM40333; chebi:456216), C10H12N5O10P2, charge -3, SMILES NC1=NC=NC2=C1N=CN2[C@@H]1O[C@H](COP(=O)([O-])OP(=O)([O-])[O-])[C@@H](O)[C@H]1O
- phosphate (MNXM9; chebi:43474), HO4P, charge -2, SMILES [H]OP(=O)([O-])[O-]
- ATP (MNXM3; chebi:30616), C10H12N5O13P3, charge -4, SMILES NC1=NC=NC2=C1N=CN2[C@@H]1O[C@H](COP(=O)([O-])OP(=O)([O-])OP(=O)([O-])[O-])[C@@H](O)[C@H]1O
- H2O (WATER; mnx:WATER), H2O, charge 0, SMILES [H]O[H]
EC numbers: 7.4.2

The same reaction in each source database:
- MetaCyc RXN-23611: L-canavanine [outside] + ATP [inside] + H2O [inside] => L-canavanine [inside] + ADP [inside] + phosphate [inside] + H+ [inside]
